Temsirolimus (JAN/USAN/INN)
KEGG drug D06068
Also called: Torisel (TN)

## Properties
Formula: C56H87NO16
Exact mass: 1029.6025
Mol weight: 1030.28

## Efficacy
Antineoplastic, mTOR inhibitor

## Diseases
Renal cell carcinoma

## Targets
MTOR

## Pathways of the targets
ErbB signaling pathway (hsa04012)
mTOR signaling pathway (hsa04150)
Pathways in cancer (hsa05200)

## Metabolism
Enzyme: CYP3A4

## Class
Antineoplastic
DG01597  mTOR inhibitor
Metabolizing enzyme substrate
DG01633  CYP3A/CYP3A4 substrate
DG02913  CYP3A4 substrate

## Classification
Anatomical Therapeutic Chemical (ATC) classification > L ANTINEOPLASTIC AND IMMUNOMODULATING AGENTS > L01 ANTINEOPLASTIC AGENTS > L01E PROTEIN KINASE INHIBITORS > L01EG Mammalian target of rapamycin (mTOR) kinase inhibitors > L01EG01 Temsirolimus
USP drug classification > Antineoplastics > Molecular Target Inhibitors > Temsirolimus
Therapeutic category of drugs in Japan > 4  Agents affecting cellular function > 42  Antineoplastics > 429  Miscellaneous > 4291  Other Antitumors
Drug groups > Antineoplastic > DG01597  mTOR inhibitor
Drug groups > Metabolizing enzyme substrate > DG01633  CYP3A/CYP3A4 substrate > DG02913  CYP3A4 substrate
Drug classes > Antineoplastic > DG01597  mTOR inhibitor
Target-based classification of drugs > Protein kinases > Serine/threonine kinases > Other > MTOR
New drug approvals in the USA [br08319.html] > New molecular entities and new therapeutic biological products
New drug approvals in Europe [br08329.html] > European public assessment reports (EPAR) authorised medicine
New drug approvals in Japan [br08318.html] > Drugs with new active ingredients
New drug approvals in the USA, Europe and Japan [br08328.html] > Approval dates by FDA, EMA and PMDA
Drug metabolizing enzymes and transporters [br08309.html] > Drug metabolizing enzymes

## Comment
Same as: C15182
Therapeutic category: 4291
ATC code: L01EG01
Product: D06068<JP/US>

## Cross-references
CAS: 162635-04-3
PubChem: 47207726
ChEBI: 79699
PDB-CCD: A4I[PDBj]
LigandBox: D06068
NIKKAJI: J1.737.432J
